Organism: Homo sapiens
Source: DisGeNet, disease

Members (6):
CP, DRD2, HTR2A, OPRM1, PDYN, PPP1R1B

Category: Oral Dyskinesia